Kinetic measurements of one enzymatic reaction
Homo sapiens: glutathione transferase (EC 2.5.1.18), GSTT1 (P30711). Source: Glutathione transferase theta 1-1-dependent metabolism of the water disinfection byproduct bromodichloromethane (PMID 12588193).
  - forward direction; tissue liver
Mus musculus: glutathione transferase (EC 2.5.1.18), Gstt1 (Q64471). Source: Glutathione transferase theta 1-1-dependent metabolism of the water disinfection byproduct bromodichloromethane (PMID 12588193).
  - forward direction; tissue liver; concentration(Reduced glutathione) 0.01 M, concentration(Bromodichlormethane) 0 to 0.015 M, Vmax/Km(Bromodichlormethane) 1.133e-06 ± 1.333e-07 l g^-1 s^-1
Rattus norvegicus: glutathione transferase (EC 2.5.1.18). Source: Glutathione transferase theta 1-1-dependent metabolism of the water disinfection byproduct bromodichloromethane (PMID 12588193).
  - forward direction; tissue liver; concentration(Bromodichlormethane) 0 to 0.015 M, concentration(Reduced glutathione) 0.01 M, Vmax/Km(Bromodichlormethane) 3.333e-05 ± 6.667e-06 l g^-1 s^-1
Rattus norvegicus: glutathione transferase (EC 2.5.1.18), Gstt1 (Q01579). Source: Glutathione transferase theta 1-1-dependent metabolism of the water disinfection byproduct bromodichloromethane (PMID 12588193).
  - forward direction; tissue liver; Vmax/Km(Bromodichlormethane) 6.333e-07 ± 1.667e-08 l g^-1 s^-1, concentration(Bromodichlormethane) 0 to 0.015 M, concentration(Reduced glutathione) 0.01 M

Reaction: Reduced glutathione + Bromodichlormethane <-> Hydrobromic acid + S-Dichlormethyl-glutathione (SABIO-RK)